Ancrod (USAN/INN)
KEGG drug D02938
Also called: Viprinex (TN)

## Efficacy
- Anticoagulant

## Interactions
- Drug interaction

## Class
- Blood modifier agent
- DG01950  Antithrombotic agent
- DG01707  Fibrinolytic

## Classification
- Anatomical Therapeutic Chemical (ATC) classification > B BLOOD AND BLOOD FORMING ORGANS > B01 ANTITHROMBOTIC AGENTS > B01A ANTITHROMBOTIC AGENTS > B01AD Enzymes > B01AD09 Ancrod
- Drug groups > Blood modifier agent > DG01950  Antithrombotic agent > DG01707  Fibrinolytic

## Comment
- ATC code: B01AD09

## Cross-references
- CAS: 9046-56-4
- PubChem: 17397095
- NIKKAJI: J1.626.473C
